EC 1.14.13.84: 4-hydroxyacetophenone monooxygenase (BRENDA) (part 1 of 2)
Synonyms: 4-hydroxyacetophenone monooxygenase, arylketone monooxygenase, Baeyer-Villiger monooxygenase, hAPA, HAPMO, More, oxygenase, 4-hydroxyacetophenone mono-
KEGG pathways: Microbial metabolism in diverse environments; Polycyclic aromatic hydrocarbon degradation
MetaCyc pathways: 4-ethylphenol degradation (anaerobic); 4-hydroxyacetophenone degradation; bisphenol A degradation

Protein in Pseudomonas fluorescens: hapE (Q93TJ5) (ACB) [Kamerbeek 2001, Rioz-Martinez 2009a]; studied in [Kamerbeek 2003, Kamerbeek 2004, Rodriguez 2007, Rioz-Martinez 2009b, Rioz-Martinez 2010]; gene hapE [Mihovilovic 2005, van den Heuvel 2005, de Gonzalo 2006]; hapE (Q93TJ5) (gene hapA, formerly hapE, encoded in the gene cluster hapCDEFGHIBA) [Moonen 2008]
Reaction and mechanism in Pseudomonas fluorescens: (4-hydroxyphenyl)ethan-1-one + NADPH + H+ + O2 = 4-hydroxyphenyl acetate + NADP+ + H2O (enantioselectivity) [Kamerbeek 2003]; (4-hydroxyphenyl)ethan-1-one + NADPH + H+ + O2 = 4-hydroxyphenyl acetate + NADP+ + H2O (reaction mechanism) [van den Heuvel 2005]
Natural substrates and products in Pseudomonas fluorescens: 4-hydroxyacetophenone + NADPH + H+ + O2 -> 4-hydroxyphenyl acetate + NADP+ + H2O (catalyzes the first step in the degradation of 4-hydroxyacetophenone) [Kamerbeek 2001]; 4-hydroxyacetophenone + NADPH + H+ + O2 -> 4-hydroxyphenyl acetate + NADP+ + H2O (physiological substrate) [Kamerbeek 2003]; (4-hydroxyphenyl)ethan-1-one + NADPH + O2 -> 4-hydroxyphenyl acetate + NADP+ + H2O [Mihovilovic 2005, van den Heuvel 2005, de Gonzalo 2006]; 4-hydroxyacetophenone + NADPH + H+ + O2 -> 4-hydroxyphenyl acetate + NADP+ + H2O (the enzyme catalyzes the first committed step in th 4-hydroxyacetophenone catabolism, pathway overview) [Moonen 2008]; 4-hydroxyacetophenone + NADPH + H+ + O2 -> 4-hydroxyphenyl acetate + NADP+ + H2O [Rodriguez 2007]; (4-hydroxyphenyl)ethan-1-one + NADPH + O2 -> 4-hydroxyphenyl acetate + NADP+ + H2O (1 unit enzyme oxidizes 1 micromol substrate to product per minute at pH 9.0, 25°C in the presence of NADPH) [Rioz-Martinez 2009a]
Substrates and products in Pseudomonas fluorescens: (4-hydroxyphenyl)ethan-1-one + NADPH + O2 -> 4-hydroxyphenyl acetate + NADP+ + H2O [Kamerbeek 2001]; 4-aminoacetophenone + NADPH + H+ + O2 -> 1-(4-aminophenyl)ethanol + NADP+ + H2O [Kamerbeek 2001]; 4-aminoacetophenone + NADPH + H+ + O2 -> 1-(4-aminophenyl)ethanol + NADP+ + H2O (strictly NADPH-dependent) [Kamerbeek 2001]; 4-fluoroacetophenone + NADPH + H+ + O2 -> 4-fluorophenyl acetate + NADP+ + H2O [Kamerbeek 2001, Kamerbeek 2003]; 4-fluoroacetophenone + NADPH + H+ + O2 -> 4-fluorophenyl acetate + NADP+ + H2O (strictly NADPH-dependent, poor substrate) [Kamerbeek 2001]; 4-hydroxy-3-methylacetophenone + NADPH + H+ + O2 <=> 4-hydroxy-3-methylphenyl acetate + NADP+ + H2O [Kamerbeek 2001]; 4-hydroxy-3-methylacetophenone + NADPH + H+ + O2 -> 4-hydroxy-3-methylphenyl acetate + NADP+ + H2O (strictly NADPH-dependent) [Kamerbeek 2001]; 4-hydroxyacetophenone + NADPH + H+ + O2 -> 4-hydroxyphenyl acetate + NADP+ + H2O (strictly NADPH-dependent, tight coupling between NADPH oxidation and substrate oxygenation; product: product is instable) [Kamerbeek 2001]; 4-hydroxybenzaldehyde + NADPH + H+ + O2 -> ? (strictly NADPH-dependent) [Kamerbeek 2001]; 4-hydroxybenzaldehyde + NADPH + H+ + O2 -> 4-hydroxybenzoate + NADP+ + H2O [Kamerbeek 2001, Kamerbeek 2003]; 4-hydroxypropiophenone + NADPH + H+ + O2 -> 4-hydroxyphenyl propionate + NADP+ + H2O [Kamerbeek 2001]; 4-hydroxypropiophenone + NADPH + H+ + O2 -> 4-hydroxyphenyl propionate + NADP+ + H2O (strictly NADPH-dependent) [Kamerbeek 2001]; 4-methoxyacetophenone + NADPH + H+ + O2 -> 4-methoxyphenyl acetate + NADP+ + H2O [Kamerbeek 2001, Kamerbeek 2003]; 4-methoxyacetophenone + NADPH + H+ + O2 -> 4-methoxyphenyl acetate + NADP+ + H2O (strictly NADPH-dependent) [Kamerbeek 2001]; 4-methylacetophenone + NADPH + H+ + O2 -> 4-methylphenyl acetate + NADP+ + H2O [Kamerbeek 2001, Kamerbeek 2003]; 4-methylacetophenone + NADPH + H+ + O2 -> 4-methylphenyl acetate + NADP+ + H2O (strictly NADPH-dependent) [Kamerbeek 2001]; acetophenone + NADPH + H+ + O2 -> phenyl acetate + NADP+ + H2O [Kamerbeek 2001, Kamerbeek 2003]; acetophenone + NADPH + H+ + O2 -> phenyl acetate + NADP+ + H2O (strictly NADPH-dependent) [Kamerbeek 2001]; catalyzes the Baeyer-Villiger oxidation of aromatic compounds, converts a wide range of acetophenones via a Baeyer-Villiger rearrangement reaction into the corresponding phenyl acetates, the highest catalytic efficiency is observed with compounds bearing an electron donating substituent at the para position of the aromatic ring, in the absence of substrate the enzyme can act as an NADPH oxidase forming hydrogen peroxide, not: cyclohexanone, cyclopentanone, NADH [Kamerbeek 2001]
Substrates and products in Pseudomonas fluorescens: 2,4-pentanedione + NADPH + H+ + O2 -> ? (very poor substrate) [Kamerbeek 2003]; 2-acetylpyridine + NADPH + H+ + O2 -> ? [Kamerbeek 2003]; 2-acetylpyrrole + NADPH + H+ + O2 -> ? [Kamerbeek 2003]; 2-hydroxyacetophenone + NADPH + H+ + O2 -> 2-hydroxyphenyl acetate + NADP+ + H2O [Kamerbeek 2003]; 2-pyrrole carboxaldehyde + NADPH + H+ + O2 -> ? [Kamerbeek 2003]; 3-chloro-2-butanone + NADPH + H+ + O2 -> ? (very poor substrate) [Kamerbeek 2003]; 3-hydroxyacetophenone + NADPH + H+ + O2 -> 3-hydroxyphenyl acetate + NADP+ + H2O [Kamerbeek 2003]; 4-acetylpyridine + NADPH + H+ + O2 -> ? (very poor substrate) [Kamerbeek 2003]; 4-aminoacetophenone + NADPH + H+ + O2 -> 1-(4-aminophenyl)ethanol + NADP+ + H2O (best substrate) [Kamerbeek 2003]; 4-hydroxyacetophenone + NADPH + H+ + O2 -> 4-hydroxyphenyl acetate + NADP+ + H2O (NADPH- and oxygen-dependent Baeyer-Villiger oxidation, good substrate) [Kamerbeek 2003]; 4-hydroxypropiophenone + NADPH + H+ + O2 -> 4-hydroxyphenyl propionate + NADP+ + H2O (good substrate) [Kamerbeek 2003]; acetylcyclohexane + NADPH + H+ + O2 -> ? [Kamerbeek 2003]; acetylcyclohexane + NADPH + H+ + O2 -> ? (poor substrate) [Kamerbeek 2003]; benzaldehyde + NADPH + H+ + O2 -> phenyl formate + NADP+ + H2O [Kamerbeek 2003]; bicyclohept-2-en-6-one + NADPH + H+ + O2 -> ? (enantioselectivity, preferably converts (1R,5S)-bicyclohept-2-en-6-one with an enantiomeric ratio (E) of 20) [Kamerbeek 2003]; butyrophenone + NADPH + H+ + O2 -> phenyl butyrate + NADP+ + H2O [Kamerbeek 2003]; cyclohexane carboxaldehyde + NADPH + H+ + O2 -> ? [Kamerbeek 2003]; hydroxyacetone + NADPH + H+ + O2 -> ? (very poor substrate) [Kamerbeek 2003]; isobutyrophenone + NADPH + H+ + O2 -> phenyl isobutyrate + NADP+ + H2O [Kamerbeek 2003]; methyl 4-tolyl sulfide + NADPH + H+ + O2 -> ? (enantioselectivity, HAPMO is efficient and highly selective in the asymmetric formation of the corresponding (S)-sulfoxide) [Kamerbeek 2003]; methylphenyl sulfide + NADPH + H+ + O2 -> ? (enantioselectivity, HAPMO is efficient and highly selective in the asymmetric formation of the corresponding (S)-sulfoxide) [Kamerbeek 2003]; a broad range of carbonylic compounds that are structurally more or less similar to 4-hydroxyacetophenone are substrates, catalyzes Baeyer-Villiger reaction with aromatic ketones and aldehydes, enzyme is capable of enantioselective formation of lactones from ketones and is also able to catalyze stereoselective sulfoxidation reactions by using aromatic sulfides, enantioselectivity, not: 2-nitroacetophenone, 4-nitroacetophenone, benzophenone, benzoin, 2-acetonaphthone, 3-acetylpyridine, benzoic acid, methyl 4-hydroxybenzoate, benzamide, N,N-dimethylaniline, phenylacetone, 1-indanone, 4-hydroxy-1-indanone, 1,3-indanone, 4-chromanone, cyclopentanone, cyclohexanone, progesterone, dihydrocarvone, acetone, butanone, 4-heptanone [Kamerbeek 2003]
Substrates and products in Pseudomonas fluorescens: propiophenone + NADPH + H+ + O2 -> phenyl propionate + NADP+ + H2O [Kamerbeek 2003]; 4-hydroxyacetophenone + NADH + H+ + O2 -> 4-hydroxyphenyl acetate + NAD+ + H2O (700fold preference for NADPH over NADH) [Kamerbeek 2004]; 4-hydroxyacetophenone + NADPH + H+ + O2 -> 4-hydroxyphenyl acetate + NADP+ + H2O (700fold preference for NADPH over NADH, Arg-440 plays an important role in catalysis) [Kamerbeek 2004]; catalyzes Baeyer-Villiger oxidation reactions on various ketones, oxidizes a variety of aromatic ketones and sulfides [Kamerbeek 2004]; (4-hydroxyphenyl)ethan-1-one + NADPH + O2 -> 4-hydroxyphenyl acetate + NADP+ + H2O (Baeyer-Villiger oxidation, stereospecific reaction, regioselectivity) [Mihovilovic 2005]; 2-oxabicyclo[3.2.0]heptan-6-one + NADPH + O2 -> ? [Mihovilovic 2005]; 2-oxabicyclo[4.2.0]octan-7-one + NADPH + O2 -> ? [Mihovilovic 2005]; 3-oxabicyclo[3.2.0]heptan-6-one + NADPH + O2 -> ? [Mihovilovic 2005]; bicyclo[3.2.0]hept-2-en-6-one + NADPH + O2 -> ? [Mihovilovic 2005]; bicyclo[3.2.0]heptan-6-one + NADPH + O2 -> ? [Mihovilovic 2005]; bicyclo[4.2.0]octan-7-one + NADPH + O2 -> ? [Mihovilovic 2005]; substrate specificity, regioselectivity, the enzyme preferably and stereospecifically catalyzes Baeyer-Villiger oxidations of of ketones bearing a cyclobutanone structural motif, e.g. oxidation of several prochiral cyclobutanones to antipodal butyrolactones, overview [Mihovilovic 2005]; tricyclo[4.2.1.02,5]nonan-3-one + NADPH + O2 -> ? [Mihovilovic 2005]; the enzyme catalyzes Baeyer-Villiger oxidations of a wide range of ketones, thereby generating esters or lactones, overview [van den Heuvel 2005]; 2-chloro-thioanisole + NADPH + H+ + O2 -> 2-chlorophenyl methyl sulfoxide + NADP+ + H2O [de Gonzalo 2006]; 2-chloro-thioanisole + NADPH + H+ + O2 -> 2-chlorophenyl methyl (S)-sulfoxide + NADP+ + H2O (product: 96% enantiomeric excess) [de Gonzalo 2006]; 2-chloroethyl phenyl sulfide + NADPH + H+ + O2 -> 2-chloroethyl phenyl (S)-sulfoxide + NADP+ + H2O (product: 81% enantiomeric excess) [de Gonzalo 2006]; 3-chloro-thioanisole + NADPH + H+ + O2 -> 3-chlorophenyl methyl sulfoxide + NADP+ + H2O [de Gonzalo 2006]; 3-chloro-thioanisole + NADPH + H+ + O2 -> 3-chlorophenyl methyl (S)-sulfoxide + NADP+ + H2O (product: 99% enantiomeric excess) [de Gonzalo 2006]; 4-amino-thioanisole + NADPH + H+ + O2 -> 4-aminophenyl methyl sulfoxide + NADP+ + H2O [de Gonzalo 2006]; 4-amino-thioanisole + NADPH + H+ + O2 -> 4-[(S)-methylsulfinyl]aniline + NADP+ + H2O (product: 99% enantiomeric excess) [de Gonzalo 2006]
Substrates and products in Pseudomonas fluorescens: 4-chloro-thioanisole + NADPH + H+ + O2 -> 4-chlorophenyl methyl sulfoxide + NADP+ + H2O [de Gonzalo 2006]; 4-chloro-thioanisole + NADPH + H+ + O2 -> 4-chlorophenyl methyl (S)-sulfoxide + NADP+ + H2O (product: 96% enantiomeric excess) [de Gonzalo 2006]; 4-cyano-thioanisole + NADPH + H+ + O2 -> 4-cyanophenyl methyl sulfoxide + NADP+ + H2O [de Gonzalo 2006]; 4-cyano-thioanisole + NADPH + H+ + O2 -> 4-[(S)-methylsulfinyl]benzonitrile + NADP+ + H2O (product: 96% enantiomeric excess) [de Gonzalo 2006]; 4-methoxy-thioanisole + NADPH + H+ + O2 -> 4-methoxyphenyl methyl sulfoxide + NADP+ + H2O [de Gonzalo 2006]; 4-methoxy-thioanisole + NADPH + H+ + O2 -> 4-methoxyphenyl methyl (S)-sulfoxide + NADP+ + H2O (product: 99% enantiomeric excess) [de Gonzalo 2006]; 4-methyl-thioanisole + NADPH + H+ + O2 -> 4-methylphenyl methyl sulfoxide + NADP+ + H2O [de Gonzalo 2006]; 4-methyl-thioanisole + NADPH + H+ + O2 -> methyl 4-methylphenyl (S)-sulfoxide + NADP+ + H2O (product: 99% enantiomeric excess) [de Gonzalo 2006]; 4-nitro-thioanisole + NADPH + H+ + O2 -> 4-nitrophenyl methyl sulfoxide + NADP+ + H2O [de Gonzalo 2006]; 4-nitro-thioanisole + NADPH + H+ + O2 -> methyl 4-nitrophenyl (S)-sulfoxide + NADP+ + H2O (product: 87% enantiomeric excess) [de Gonzalo 2006]; benzyl 1-methylethyl sulfide + NADPH + H+ + O2 -> benzyl 1-methylethyl (R)-sulfoxide + NADP+ + H2O (product: 82% enantiomeric excess) [de Gonzalo 2006]; benzyl butyl sulfide + NADPH + H+ + O2 -> benzyl butyl (R)-sulfoxide + NADP+ + H2O (product: 77% enantiomeric excess) [de Gonzalo 2006]; benzyl ethyl sulfide + NADPH + H+ + O2 -> benzyl ethyl (S)-sulfoxide + NADP+ + H2O (product: 81% enantiomeric excess) [de Gonzalo 2006]; benzyl methyl sulfide + NADPH + H+ + O2 -> benzyl methyl (S)-sulfoxide + NADP+ + H2O (product: 85% enantiomeric excess) [de Gonzalo 2006]; benzyl propyl sulfide + NADPH + H+ + O2 -> benzyl propyl (R)-sulfoxide + NADP+ + H2O (product: 65% enantiomeric excess) [de Gonzalo 2006]; butyl phenyl sulfide + NADPH + H+ + O2 -> butyl phenyl (S)-sulfoxide + NADP+ + H2O (product: 71% enantiomeric excess) [de Gonzalo 2006]; chloromethyl phenyl sulfide + NADPH + H+ + O2 -> chloromethyl phenyl (R)-sulfoxide + NADP+ + H2O (product: 76% enantiomeric excess) [de Gonzalo 2006]; cyclopropyl phenyl sulfide + NADPH + H+ + O2 -> cyclopropyl phenyl (S)-sulfoxide + NADP+ + H2O (product: 97% enantiomeric excess) [de Gonzalo 2006]; ethenyl phenyl sulfide + NADPH + H+ + O2 -> ethenyl phenyl (S)-sulfoxide + NADP+ + H2O (product: 98% enantiomeric excess) [de Gonzalo 2006]
Substrates and products in Pseudomonas fluorescens: ethyl phenyl sulfide + NADPH + H+ + O2 -> ethyl phenyl (S)-sulfoxide + NADP+ + H2O (product: 99% enantiomeric excess) [de Gonzalo 2006]; methyl (phenylsulfanyl)methyl ether + NADPH + H+ + O2 -> methoxymethyl phenyl (R)-sulfoxide + NADP+ + H2O (product: 98% enantiomeric excess) [de Gonzalo 2006]; methyl 2-phenylethyl sulfide + NADPH + H+ + O2 -> methyl 2-phenylethyl (R)-sulfoxide + NADP+ + H2O (product: 51% enantiomeric excess) [de Gonzalo 2006]; methyl 3-phenylpropyl sulfide + NADPH + H+ + O2 -> methyl 3-phenylpropyl (R)-sulfoxide + NADP+ + H2O (product: 57% enantiomeric excess) [de Gonzalo 2006]; methyl naphthalen-2-yl sulfide + NADPH + H+ + O2 -> methyl naphthalen-2-yl (S)-sulfoxide + NADP+ + H2O (product: 95% enantiomeric excess) [de Gonzalo 2006]; the recombinant enzyme is highly enantioselective in the synthesis of chiral phenyl and benzyl sulfoxides, oxidation of aromatic sulfides, substrate specificity and enantioselectivity, overview [de Gonzalo 2006]; phenyl prop-2-en-1-yl sulfide + NADPH + H+ + O2 -> phenyl prop-2-en-1-yl (S)-sulfoxide + NADP+ + H2O (product: 98% enantiomeric excess) [de Gonzalo 2006]; phenyl propyl sulfide + NADPH + H+ + O2 -> phenyl propyl (S)-sulfoxide + NADP+ + H2O (product: 97% enantiomeric excess) [de Gonzalo 2006]; thioanisole + NADPH + H+ + O2 -> methyl phenyl sulfoxide + NADP+ + H2O [de Gonzalo 2006]; thioanisole + NADPH + H+ + O2 -> methyl phenyl (S)-sulfoxide + NADP+ + H2O (product: 99% enantiomeric excess) [de Gonzalo 2006]; 4-hydroxyacetophenone + NADPH + H+ + O2 -> 4-hydroxyphenyl acetate + NADP+ + H2O [Moonen 2008]; the enzyme is active with a wide range of aromatic and aliphatic ketones [Moonen 2008]; (R)-2-phenylpentan-3-one + NADPH + H+ + O2 -> ? [Rodriguez 2007]; (R)-3-phenylbutan-2-one + NADPH + H+ + O2 -> ? [Rodriguez 2007]; (R)-3-phenylpentan-2-one + NADPH + H+ + O2 -> ? [Rodriguez 2007]; (R)-4-phenylhexan-2-one + NADPH + H+ + O2 -> ? [Rodriguez 2007]; 2-phenylpentan-3-one + NADPH + H+ + O2 -> ? [Rodriguez 2007]; 2-phenylpropionaldehyde + NADPH + H+ + O2 -> ? [Rodriguez 2007]; 4-hydroxyacetophenone + NADPH + H+ + O2 -> 4-hydroxyphenyl acetate + NADP+ + H2O (enantiospecific reaction, overview) [Rodriguez 2007]; a Bayer-Villinger monooxygenase, substrate specificity with several racemic cyclic and linear ketones, as well as 2-phenylpropionaldehyde, high enantioselectivites can be obtained in the kinetic resolution processes depending on the substrate structure and the reaction conditions, overview [Rodriguez 2007]
Substrates and products in Pseudomonas fluorescens: 1-indanone + NADPH + H+ + O2 -> 3,4-dihydrocoumarin + NADP+ + H2O (50 mM Tris-HCl, pH 9.0, 20°C, auxiliary enzymatic system (glucose-6-phosphate with glucose-6-phosphate dehydrogenase) is used to regenerate NADPH; product: after 72 h 26% conversion without cosolvent, with 5% 2-octanole 39% conversion, with 5% hexane 44% conversion, conversion with 5% hexane at pH 8.0 is 39%, at pH 9.0 44%, at pH 10.0 47%, at pH 10.5 21%) [Rioz-Martinez 2009a]; 1-tetralone + NADPH + H+ + O2 -> 4,5-dihydro-1-benzoxepin-2(3H)-one + NADP+ + H2O (50 mM Tris-HCl, pH 9.0, 20°C, auxiliary enzymatic system (glucose-6-phosphate with glucose-6-phosphate dehydrogenase) is used to regenerate NADPH; product: after 96 h only 5% of the expected product conversion without cosolvent, with 5% tBuOMe 7% conversion, with 5% toluene 26% conversion, with 5% 2-octanol 25% conversion, with 5% hexane 15% conversion) [Rioz-Martinez 2009a]; 2-indanone + NADPH + H+ + O2 -> 3-isochromanone + NADP+ + H2O (50 mM Tris-HCl, pH 9.0, 20°C, auxiliary enzymatic system (glucose-6-phosphate with glucose-6-phosphate dehydrogenase) is used to regenerate NADPH; product: after 72 h no product without cosolvent, only with 5% hexane or 5% CH2Cl2 10% conversion) [Rioz-Martinez 2009a]; 5-bromo-1-indanone + NADPH + H+ + O2 -> 5-bromo-3,4-dihydrochromen-2-one + NADP+ + H2O (50 mM Tris-HCl, pH 9.0, 20°C, auxiliary enzymatic system (glucose-6-phosphate with glucose-6-phosphate dehydrogenase) is used to regenerate NADPH; product: after 72 h lower activity than towards chlorine derivative, with 5% hexane 52% conversion) [Rioz-Martinez 2009a]; 5-chloro-1-indanone + NADPH + H+ + O2 -> 5-chloro-3,4-dihydrochromen-2-one + NADP+ + H2O (50 mM Tris-HCl, pH 9.0, 20°C, auxiliary enzymatic system (glucose-6-phosphate with glucose-6-phosphate dehydrogenase) is used to regenerate NADPH; product: after 72 h lower conversion without cosolvent than with 5% hexane (87% conversion)) [Rioz-Martinez 2009a]; 5-methoxy-1-indanone + NADPH + H+ + O2 -> 5-methoxy-3,4-dihydrochromen-2-one + NADP+ + H2O (50 mM Tris-HCl, pH 9.0, 20°C, auxiliary enzymatic system (glucose-6-phosphate with glucose-6-phosphate dehydrogenase) is used to regenerate NADPH; product: after 72 h with 5% hexane 32% conversion) [Rioz-Martinez 2009a]; 6-chloro-1-indanone + NADPH + H+ + O2 -> 7-chloro-3,4-dihydrochromen-2-one + NADP+ + H2O (50 mM Tris-HCl, pH 9.0, 20°C, auxiliary enzymatic system (glucose-6-phosphate with glucose-6-phosphate dehydrogenase) is used to regenerate NADPH; product: after 72 h higher conversion without cosolvent than with 5% hexane (56% conversion)) [Rioz-Martinez 2009a]
Substrates and products in Pseudomonas fluorescens: 6-methoxy-1-indanone + NADPH + H+ + O2 -> 6-methoxy-3,4-dihydrochromen-2-one + NADP+ + H2O (50 mM Tris-HCl, pH 9.0, 20°C, auxiliary enzymatic system (glucose-6-phosphate with glucose-6-phosphate dehydrogenase) is used to regenerate NADPH; product: after 72 h with 5% hexane 32% conversion) [Rioz-Martinez 2009a]; benzocyclobutanone + NADPH + H+ + O2 -> coumaranone + NADP+ + H2O (50 mM Tris-HCl, pH 9.0, 20°C, auxiliary enzymatic system (glucose-6-phosphate with glucose-6-phosphate dehydrogenase) is used to regenerate NADPH; product: after 72 h 87% conversion, with 5% hexane 93% conversion) [Rioz-Martinez 2009a]; no reaction with 2-tetralone or 4-methoxy-1-indanone as substrate, no effect of changed conditions (pH, temperature, organic cosolvents) [Rioz-Martinez 2009a]; 1-bromo-indanone + NADPH + H+ + O2 -> 6-bromoisochroman-1-one + NADP+ + H2O (substrate is only accepted by phenylacetone monooxygenase of Pseudomonas fluorescens but not of Thermobifida fusca, reaction is performed in presence of 10 U glucose-6-phosphate dehydrogenase and glucose-6-phosphate to recover NADPH) [Rioz-Martinez 2009b]; 1-indanone + NADPH + H+ + O2 -> 3,4-dihydrocoumarin + NADP+ + H2O (substrate is only accepted by phenylacetone monooxygenase of Pseudomonas fluorescens but not of Thermobifida fusca, reaction is performed in presence of 10 U glucose-6-phosphate dehydrogenase and glucose-6-phosphate to recover NADPH) [Rioz-Martinez 2009b]; 1-tetralone + NADPH + H+ + O2 -> 4,5-dihydro-1-benzoxepin-2(3H)-one + NADP+ + H2O (substrate is accepted by phenylacetone monooxygenase of Pseudomonas fluorescens but not of Thermobifida fusca, reaction is performed in presence of 10 U glucose-6-phosphate dehydrogenase and glucose-6-phosphate to recover NADPH) [Rioz-Martinez 2009b]; 6-methoxy-1-indanone + NADPH + H+ + O2 -> ? + NADP+ + H2O (substrate is only accepted by phenylacetone monooxygenase of Pseudomonas fluorescens but not of Thermobifida fusca, reaction is performed in presence of 10 U glucose-6-phosphate dehydrogenase and glucose-6-phosphate to recover NADPH) [Rioz-Martinez 2009b]; benzocyclobutanone + NADPH + H+ + O2 -> 2-coumaranone + NADP+ + H2O (reaction is performed in presence of 10 U glucose-6-phosphate dehydrogenase and glucose-6-phosphate to recover NADPH) [Rioz-Martinez 2009b]; phenylacetone + NADPH + H+ + O2 -> benzyl acetate + NADP+ + H2O (reaction is performed in presence of 10 U glucose-6-phosphate dehydrogenase and glucose-6-phosphate to recover NADPH) [Rioz-Martinez 2009b]
Substrates and products in Pseudomonas fluorescens: no activity with a racemic 2-methyl-1-tetralone [Rioz-Martinez 2010]; rac-2-methyl-1-indanone + NADPH + H+ + O2 -> (R)-3-methyl-3,4-dihydrocoumarin + NADP+ + H2O (low conversion and selectivity) [Rioz-Martinez 2010]
Cofactors in Pseudomonas fluorescens: FAD (FAD-dependent, each subunit contains a noncovalently bound FAD molecule, both molecules participate in the reduction reaction, molecular oxygen is able to reoxidize the flavin cofactor) [Kamerbeek 2001]; not: NADH [Kamerbeek 2001]; NADPH (strictly NADPH-dependent) [Kamerbeek 2001]; flavin (flavin-containing enzyme) [Kamerbeek 2003]; NADPH (NADPH-dependent) [Kamerbeek 2003]; FAD (contains one FAD molecule per subunit) [Kamerbeek 2004]; NADH (700fold preference for NADPH over NADH) [Kamerbeek 2004]; NADPH (specific for NADPH as coenzyme, Arg-339 and Lys-439 are involved in coenzyme recognition, Arg-440 not, Lys-439 plays a role in recognizing the 2-phosphate of NADPH, 700fold preference for NADPH over NADH) [Kamerbeek 2004]; FAD [Mihovilovic 2005]; NADPH [Mihovilovic 2005, van den Heuvel 2005, Moonen 2008, Rodriguez 2007, Rioz-Martinez 2009a, Rioz-Martinez 2009b, Rioz-Martinez 2010]; FAD (required for activity, each subunit contains a non-covalently, tightly bound FAD cofactor, binding of FAD is important for the octameric conformation) [van den Heuvel 2005]; complex formation between the cofactors NADPH or 3-aminopyridine adenine dinucleotide phosphate [van den Heuvel 2005]; FAD (flavoenzyme) [de Gonzalo 2006]; NADPH (dependent on) [de Gonzalo 2006]
Activators (+) in Pseudomonas fluorescens: hexane (enzyme activity is highest at concentrations of hexane between 5% and 30%) [Rioz-Martinez 2009b]
Inhibitors (-) in Pseudomonas fluorescens: acetyl-NADP+ (0.5 mM, 35% inhibition) [Kamerbeek 2004]; amino-NADP+ (very effective inhibitor, 0.005 mM, 80% inhibition) [Kamerbeek 2004]; not inhibited by NADP+ [Kamerbeek 2004]; 3-Aminopyridine adenine dinucleotide phosphate (cofactor analogue, tight binding to the wild-type enzyme and mutant R440A) [van den Heuvel 2005]; hexane (enzyme activity is markedly reduced at concentrations of hexane below 5% and over 30%) [Rioz-Martinez 2009b]
KM in Pseudomonas fluorescens: 0.003 mM for 4-aminoacetophenone (pH 8, 30°C) [Kamerbeek 2001]; 0.012 mM for 4-hydroxypropiophenone (pH 8, 30°C) [Kamerbeek 2001]; 0.039 mM for 4-hydroxyacetophenone (pH 8, 30°C) [Kamerbeek 2001]; 0.064 mM for NADPH (pH 8, 30°C) [Kamerbeek 2001]; 0.101 mM for 4-hydroxybenzaldehyde (pH 8, 30°C) [Kamerbeek 2001]; 0.161 mM for 4-methylacetophenone (pH 8, 30°C) [Kamerbeek 2001]; 0.38 mM for 4-hydroxy-3-methylacetophenone (pH 8, 30°C) [Kamerbeek 2001]; 0.541 mM for 4-methoxyacetophenone (pH 8, 30°C) [Kamerbeek 2001]; 1.04 mM for 4-fluoroacetophenone (pH 8, 30°C) [Kamerbeek 2001]; 2.27 mM for acetophenone (pH 8, 30°C) [Kamerbeek 2001]; 0.0024 mM for 4-hydroxypropiophenone (pH 7.5, 30°C) [Kamerbeek 2003]; 0.0082 mM for 4-aminoacetophenone (pH 7.5, 30°C) [Kamerbeek 2003]; 0.0092 mM for 4-hydroxyacetophenone (pH 7.5, 30°C, pH-dependent) [Kamerbeek 2003]; 0.1 mM for 4-hydroxybenzaldehyde (pH 8, 30°C) [Kamerbeek 2003]; 0.16 mM for 4-methylacetophenone (pH 8, 30°C) [Kamerbeek 2003]; 0.33 mM for 2-acetylpyrrole (pH 7.5, 30°C) [Kamerbeek 2003]; 0.37 mM for methyl 4-tolyl sulfide (pH 7.5, 30°C) [Kamerbeek 2003]; 0.41 mM for 2-pyrrole carboxaldehyde (pH 7.5, 30°C) [Kamerbeek 2003]; 0.53 mM for propiophenone (pH 7.5, 30°C) [Kamerbeek 2003]; 0.54 mM for isobutyrophenone (pH 7.5, 30°C) [Kamerbeek 2003]; 0.54 mM for 4-methoxyacetophenone (pH 8, 30°C) [Kamerbeek 2003]; 0.61 mM for 2-hydroxyacetophenone (pH 7.5, 30°C) [Kamerbeek 2003]; 1 mM for 4-fluoroacetophenone (pH 8, 30°C) [Kamerbeek 2003]; 1.2 mM for 2-acetylpyridine (pH 7.5, 30°C) [Kamerbeek 2003]; 1.4 mM for 3-hydroxyacetophenone (pH 7.5, 30°C) [Kamerbeek 2003]; 1.4 mM for methylphenyl sulfide (pH 7.5, 30°C) [Kamerbeek 2003]; 1.6 mM for benzaldehyde (pH 7.5, 30°C) [Kamerbeek 2003]; 1.9 mM for 4-acetylpyridine (pH 7.5, 30°C) [Kamerbeek 2003]; 2 mM for butyrophenone (pH 7.5, 30°C) [Kamerbeek 2003]; 2-3 mM for 3-chloro-2-butanone (pH 7.5, 30°C) [Kamerbeek 2003]; 2.3 mM for acetophenone (pH 7.5, 30°C) [Kamerbeek 2003]; 3 mM for cyclohexane carboxaldehyde (pH 7.5, 30°C) [Kamerbeek 2003]; 3.3 mM for bicyclohept-2-en-6-one (pH 7.5, 30°C) [Kamerbeek 2003]; 4.8 mM for acetylcyclohexane (pH 7.5, 30°C) [Kamerbeek 2003]; 4.9 mM for 2,4-Pentanedione (pH 7.5, 30°C) [Kamerbeek 2003]; 29 mM for Hydroxyacetone (pH 7.5, 30°C) [Kamerbeek 2003]; 0.012 mM for NADPH (pH 7.5, 25°C, cosubstrate 4-hydroxyacetophenone, wild-type HAPMO) [Kamerbeek 2004]; 0.017 mM for NADPH (pH 7.5, 25°C, cosubstrate 4-hydroxyacetophenone, K439P mutant) [Kamerbeek 2004]
KM in Pseudomonas fluorescens: 0.078 mM for NADPH (pH 7.5, 25°C, cosubstrate 4-hydroxyacetophenone, K439N mutant) [Kamerbeek 2004]; 0.08 mM for NADPH (pH 7.5, 25°C, cosubstrate 4-hydroxyacetophenone, K439F mutant) [Kamerbeek 2004]; 0.2 mM for NADPH (pH 7.5, 25°C, cosubstrate 4-hydroxyacetophenone, K439A mutant) [Kamerbeek 2004]; 0.3 mM for NADH (pH 7.5, 25°C, cosubstrate 4-hydroxyacetophenone, K439F mutant) [Kamerbeek 2004]; 0.52 mM for NADH (pH 7.5, 25°C, cosubstrate 4-hydroxyacetophenone, K439A mutant) [Kamerbeek 2004]; 0.78 mM for NADH (pH 7.5, 25°C, cosubstrate 4-hydroxyacetophenone, K439N mutant) [Kamerbeek 2004]; 1.28 mM for NADH (pH 7.5, 25°C, cosubstrate 4-hydroxyacetophenone, K439P mutant) [Kamerbeek 2004]; 1.44 mM for NADH (pH 7.5, 25°C, cosubstrate 4-hydroxyacetophenone, wild-type HAPMO) [Kamerbeek 2004]; 3 mM for NADPH (above, pH 7.5, 25°C, cosubstrate 4-hydroxyacetophenone, R339A mutant) [Kamerbeek 2004]; 3 mM for NADH (pH 7.5, 25°C, cosubstrate 4-hydroxyacetophenone, R339A mutant) [Kamerbeek 2004]; kinetic resolution of the racemic carbonyl compounds, overview [Rodriguez 2007]
kcat in Pseudomonas fluorescens: 0.6 s-1 for 4-fluoroacetophenone (pH 8, 30°C) [Kamerbeek 2001, Kamerbeek 2003]; 1.7 s-1 for 4-methoxyacetophenone (pH 8, 30°C) [Kamerbeek 2001, Kamerbeek 2003]; 4.5 s-1 for acetophenone (pH 8, 30°C) [Kamerbeek 2001]; 5.4 s-1 for 4-hydroxy-3-methylacetophenone (pH 8, 30°C) [Kamerbeek 2001]; 6.3 s-1 for 4-methylacetophenone (pH 8, 30°C) [Kamerbeek 2001, Kamerbeek 2003]; 7.6 s-1 for 4-hydroxybenzaldehyde (pH 8, 30°C) [Kamerbeek 2001, Kamerbeek 2003]; 9.3 s-1 for NADPH (pH 8, 30°C) [Kamerbeek 2001]; 10.1 s-1 for 4-hydroxyacetophenone (pH 8, 30°C) [Kamerbeek 2001]; 10.6 s-1 for 4-hydroxypropiophenone (pH 8, 30°C) [Kamerbeek 2001]; 12.3 s-1 for 4-aminoacetophenone (pH 8, 30°C) [Kamerbeek 2001]; 0.5 s-1 for 4-acetylpyridine (pH 7.5, 30°C) [Kamerbeek 2003]; 1.2 s-1 for butyrophenone (pH 7.5, 30°C) [Kamerbeek 2003]; 2.1 s-1 for 2,4-Pentanedione (pH 7.5, 30°C) [Kamerbeek 2003]; 2.2 s-1 for benzaldehyde (pH 7.5, 30°C) [Kamerbeek 2003]; 2.5 s-1 for isobutyrophenone (pH 7.5, 30°C) [Kamerbeek 2003]; 3.9 s-1 for acetylcyclohexane (pH 7.5, 30°C) [Kamerbeek 2003]; 4.1 s-1 for Hydroxyacetone (pH 7.5, 30°C) [Kamerbeek 2003]; 4.7 s-1 for methylphenyl sulfide (pH 7.5, 30°C) [Kamerbeek 2003]; 4.8 s-1 for 3-hydroxyacetophenone (pH 7.5, 30°C) [Kamerbeek 2003]; 5 s-1 for cyclohexane carboxaldehyde (pH 7.5, 30°C) [Kamerbeek 2003]; 6.7 s-1 for 2-hydroxyacetophenone (pH 7.5, 30°C) [Kamerbeek 2003]; 6.7 s-1 for bicyclohept-2-en-6-one (pH 7.5, 30°C) [Kamerbeek 2003]; 7.3 s-1 for methyl 4-tolyl sulfide (pH 7.5, 30°C) [Kamerbeek 2003]; 7.4 s-1 for 3-chloro-2-butanone (pH 7.5, 30°C) [Kamerbeek 2003]; 7.8 s-1 for 2-acetylpyridine (pH 7.5, 30°C) [Kamerbeek 2003]; 8.6 s-1 for 2-pyrrole carboxaldehyde (pH 7.5, 30°C) [Kamerbeek 2003]; 9.4 s-1 for 2-acetylpyrrole (pH 7.5, 30°C) [Kamerbeek 2003]; 11 s-1 for propiophenone (pH 7.5, 30°C) [Kamerbeek 2003]; 11.9 s-1 for 4-hydroxypropiophenone (pH 7.5, 30°C) [Kamerbeek 2003]; 12.6 s-1 for 4-hydroxyacetophenone (pH 7.5, 30°C) [Kamerbeek 2003]; 12.7 s-1 for 4-aminoacetophenone (pH 7.5, 30°C) [Kamerbeek 2003]; 13.2 s-1 for acetophenone (pH 7.5, 30°C) [Kamerbeek 2003]; 0.1 s-1 for NADPH (above, pH 7.5, 25°C, cosubstrate 4-hydroxyacetophenone, R339A mutant) [Kamerbeek 2004]; 0.19 s-1 for NADH (pH 7.5, 25°C, cosubstrate 4-hydroxyacetophenone, R339A mutant) [Kamerbeek 2004]; 0.2 s-1 for NADPH (pH 7.5, 25°C, cosubstrate 4-hydroxyacetophenone, K439P mutant) [Kamerbeek 2004]; 0.7 s-1 for NADH (pH 7.5, 25°C, cosubstrate 4-hydroxyacetophenone, K439P mutant) [Kamerbeek 2004]
kcat in Pseudomonas fluorescens: 1 s-1 for NADPH (pH 7.5, 25°C, cosubstrate 4-hydroxyacetophenone, K439F mutant) [Kamerbeek 2004]; 1.6 s-1 for NADPH (pH 7.5, 25°C, cosubstrate 4-hydroxyacetophenone, K439A mutant) [Kamerbeek 2004]; 1.7 s-1 for NADH (pH 7.5, 25°C, cosubstrate 4-hydroxyacetophenone, wild-type HAPMO) [Kamerbeek 2004]; 2.4 s-1 for NADH (pH 7.5, 25°C, cosubstrate 4-hydroxyacetophenone, K439A mutant) [Kamerbeek 2004]; 2.4 s-1 for NADH (pH 7.5, 25°C, cosubstrate 4-hydroxyacetophenone, K439F mutant) [Kamerbeek 2004]; 3.5 s-1 for NADPH (pH 7.5, 25°C, cosubstrate 4-hydroxyacetophenone, K439N mutant) [Kamerbeek 2004]; 5.1 s-1 for NADH (pH 7.5, 25°C, cosubstrate 4-hydroxyacetophenone, K439N mutant) [Kamerbeek 2004]; 10.1 s-1 for NADPH (pH 7.5, 25°C, cosubstrate 4-hydroxyacetophenone, wild-type HAPMO) [Kamerbeek 2004]
Specific activity in Pseudomonas fluorescens: 5.5 µmol/min/mg (pH 8, 30°C) [Kamerbeek 2001]
Localisation in Pseudomonas fluorescens: soluble (recombinant HAPMO) [Kamerbeek 2001]
Variants in Pseudomonas fluorescens: G490A (strictly conserved glycine, dramatic effect of mutation on binding and oxidation of NADPH) [Kamerbeek 2001]; K439A (mutant with 100fold decrease in catalytic efficiency with NADPH, mainly caused by increased Km, 4fold increased efficiency with NADH) [Kamerbeek 2004]; K439F (mutant with higher activity with NADH compared to wild-type HAPMO) [Kamerbeek 2004]; K439N (mutant with higher activity with NADH compared to wild-type HAPMO) [Kamerbeek 2004]; K439P (mutant with higher activity with NADH compared to wild-type HAPMO) [Kamerbeek 2004]; R339A (mutant with largely decreased affinity for NADPH and decreased catalytic efficiency with NADH) [Kamerbeek 2004]; R440A (totally inactive mutant, Arg-440 is crucial for completing the catalytic cycle) [Kamerbeek 2004]; H61T (the H61T mutant is purified as apo-enzyme and mainly exists as a dimeric species, the binding of FAD to the enzyme restores the octameric conformation) [van den Heuvel 2005]; R339A (site-directed mutagenesiss, the mutant shows decreased activity and affinity to NADPH compared to the wild-type enzyme, the mutant only weakly interacts with 3-aminopyridine adenine dinucleotide phosphate) [van den Heuvel 2005]; R440A (site-directed mutagenesiss, inactive mutant, the mutant shows highly increased affinity to NADPH compared to the wild-type enzyme) [van den Heuvel 2005]
Subunits in Pseudomonas fluorescens: homodimer (2 * 70000, SDS-PAGE, 2 * 71884, sequence calculation) [Kamerbeek 2001]; dimer [Kamerbeek 2004, van den Heuvel 2005]; quaternary structure of wild-type and mutant enzymes, overview [van den Heuvel 2005]; octamer [van den Heuvel 2005]; x * 71957, sequence calculation [Moonen 2008]
Molecular weight in Pseudomonas fluorescens: 70000 Da (2 * 70000, SDS-PAGE, 2 * 71884, sequence calculation) [Kamerbeek 2001]; 71884 Da (2 * 70000, SDS-PAGE, 2 * 71884, sequence calculation) [Kamerbeek 2001]; 140000 Da (gel filtration) [Kamerbeek 2001]; 145000 Da [Kamerbeek 2004]; 145100 Da (mutant R339A, dimeric structure, mass spectrometry) [van den Heuvel 2005]; 145100 Da (mutant R440A, dimeric structure, mass spectrometry) [van den Heuvel 2005]; 145200 Da (wild-type enzyme, dimeric structure, mass spectrometry) [van den Heuvel 2005]; 71957 Da (x * 71957, sequence calculation) [Moonen 2008]
pH optimum in Pseudomonas fluorescens: 7.5 [Kamerbeek 2001]; 7.5 (assay at) [Kamerbeek 2003, Kamerbeek 2004]; 9 (assay at) [de Gonzalo 2006]; 7 (assay at) [Moonen 2008]; 8-9 (assay at) [Rodriguez 2007]; 9 (enzyme activity is high from pH 9 to pH 10.5) [Rioz-Martinez 2009b]; 10 (assay at) [Rioz-Martinez 2010]
pH range in Pseudomonas fluorescens: 6-10 (effects of pH on enantioselectivity, overview) [Rodriguez 2007]
Temperature optimum in Pseudomonas fluorescens: 30 °C [Kamerbeek 2001]; 30 °C (assay at) [Kamerbeek 2003]; 25 °C (assay at) [Kamerbeek 2004, de Gonzalo 2006, Moonen 2008]
Stability in Pseudomonas fluorescens: the association with the coenzyme NADPH is crucial for enzyme stability, 3-aminopyridine adenine dinucleotide phosphate highly stabilizes the inactive dimeric state of the enzyme [van den Heuvel 2005]
Cloning in Pseudomonas fluorescens: hapE, expression in Escherichia coli BL21(DE3)pLysS, sequence analysis [Kamerbeek 2001]; hapE gene, expression in Escherichia coli TOP10 [Kamerbeek 2003, Kamerbeek 2004]; expressed in Escherichia coli TOP10 [Mihovilovic 2005]; gene hapE, overexpression in Escherichia coli [Mihovilovic 2005]; gene hapE, expression of wild-type and mutant enzymes in Escherichia coli [van den Heuvel 2005]; gne hapA, encoded in the hapCDEFGHIBA gene cluster, DNA and amino acid sequence determination and analysis [Moonen 2008]; overexpression of recombinant enzyme in Escherichia coli BL21(DE3)pLysS [Rioz-Martinez 2009a]; overexpressed in Escherichia coli [Rioz-Martinez 2009b]
Purification in Pseudomonas fluorescens: wild-type, 25fold, and recombinant HAPMO [Kamerbeek 2001]; recombinant HAPMO [Kamerbeek 2003]; wild-type and mutant HAPMO [Kamerbeek 2004]; recombinant enzyme [Rioz-Martinez 2009a]

References:
[Kamerbeek 2001] Kamerbeek, N.M.; Moonen, M.J.; van der Ven, J.G.; van Berkel, W.J.H.; Fraaije, M.W.; Janssen, D.B. 4- Hydroxyacetophenone monooxygenase from Pseudomonas fluorescens ACB: a novel flavoprotein catalyzing Baeyer-Villiger oxidation of aromatic compounds (2001), Eur. J. Biochem., 268, 2547-2557.
[Kamerbeek 2003] Kamerbeek, N.M.; Olsthoorn, A.J.J.; Fraaije, M.W.; Janssen, D.B. Substrate specificity and enantioselectivity of 4-hydroxyacetophenone monooxygenase (2003), Appl. Environ. Microbiol., 69, 419-426.
[Kamerbeek 2004] Kamerbeek, N.M.; Fraaije, M.W.; Janssen, D.B. Identifying determinants of NADPH specificity in Baeyer-Villiger monooxygenases (2004), Eur. J. Biochem., 271, 2107-2116.
[Mihovilovic 2005] Mihovilovic, M.D.; Kapitan, P.; Rydz, J.; Rudroff, F.; Ogink, F.H.; Fraaije, M.W. Biooxidation of ketones with a cyclobutanone structural motif by recombinant whole-cells expressing 4-hydroxyacetophenone monooxygenase (2005), J. Mol. Catal. B, 32, 135-140.
[van den Heuvel 2005] van den Heuvel, R.H.; Tahallah, N.; Kamerbeek, N.M.; Fraaije, M.W.; van Berkel, W.J.; Janssen, D.B.; Heck, A.J. Coenzyme binding during catalysis is beneficial for the stability of 4-hydroxyacetophenone monooxygenase (2005), J. Biol. Chem., 280, 32115-32121.
[de Gonzalo 2006] de Gonzalo, G.; Torres Pazmino, D.E.; Ottolina, G.; Fraaije, M.W.; Carrea, G. 4-Hydroxyacetophenone monooxygenase from Pseudomonas fluorescens ACB as an oxidative biocatalyst in the synthesis of optically active sulfoxides (2006), Tetrahedron Asymmetry, 17, 130-135.
[Moonen 2008] Moonen, M.J.; Kamerbeek, N.M.; Westphal, A.H.; Boeren, S.A.; Janssen, D.B.; Fraaije, M.W.; van Berkel, W.J. Elucidation of the 4-hydroxyacetophenone catabolic pathway in Pseudomonas fluorescens ACB (2008), J. Bacteriol., 190, 5190-5198.
[Rodriguez 2007] Rodriguez, C.; De Gonzalo, G.; Fraaije, M.W.; Gotor, V. Enzymatic kinetic resolution of racemic ketones catalyzed by Baeyer-Villiger monooxygenases (2007), Tetrahedron Asymmetry, 18, 1338-1344.
[Rioz-Martinez 2009a] Rioz-Martinez, A.; De Gonzal, D.G.; Torres Pazmino, D.; Fraaije, M.; Gotor, V. Enzymatic Baeyer-Villiger oxidation of Benzo-Fused ketones: Formation of regiocomplementary lactones (2009), Eur. J. Org. Chem., 15, 2526-2532.
[Rioz-Martinez 2009b] Rioz-Martinez, A.; De Gonzal, D.G.; Torres Pazmino, D.; Fraaije, M.; Gotor, V. Enzymatic Baeyer-Villiger oxidation of benzo-fused ketones: Formation of regiocomplementary lactones (2009), Eur. J. Org. Chem., 2009, 2526-2532.
[Rioz-Martinez 2010] Rioz-Martinez, A.; de Gonzalo, G.; Torres Pazmino, D.E.; Fraaije, M.W.; Gotor, V. Synthesis of chiral 3-alkyl-3,4-dihydroisocoumarins by dynamic kinetic resolutions catalyzed by a Baeyer-Villiger monooxygenase (2010), J. Org. Chem., 75, 2073-2076.